MNXR117726: 3-oxo-23,24-bisnorchol-4-en-22-CoA 1-dehydrogenase

Reaction: 3-oxochola-1,4-dien-22-oyl-CoA + a reduced two electron carrier = 3-oxochol-4-en-22-oyl-CoA + Acceptor
Not balanced or not checked.
Compounds:
- 3-oxochola-1,4-dien-22-oyl-CoA (MNXM10074; chebi:83793), C43H60N7O18P3S, charge -4, SMILES C[C@H](C(=O)SCCNC(=O)CCNC(=O)[C@H](O)C(C)(C)COP(=O)([O-])OP(=O)([O-])OC[C@H]1O[C@@H](N2C=NC3=C2N=CN=C3N)[C@H](O)[C@@H]1OP(=O)([O-])[O-])[C@H]1CC[C@H]2[C@@H]3CCC4=CC(=O)C=C[C@]4(C)[C@H]3CC[C@]12C
- a reduced two electron carrier (MNXM36; metacycM:Donor-H2), H4*, charge 0, SMILES [H][*]([H])([H])[H]
- 3-oxochol-4-en-22-oyl-CoA (MNXM6835; chebi:83792), C43H62N7O18P3S, charge -4, SMILES C[C@H](C(=O)SCCNC(=O)CCNC(=O)[C@H](O)C(C)(C)COP(=O)([O-])OP(=O)([O-])OC[C@H]1O[C@@H](N2C=NC3=C2N=CN=C3N)[C@H](O)[C@@H]1OP(=O)([O-])[O-])[C@H]1CC[C@H]2[C@@H]3CCC4=CC(=O)CC[C@]4(C)[C@H]3CC[C@]12C
- Acceptor (MNXM8975; keggC:C00028)
EC numbers: 1.3.99.4 (3-oxosteroid 1-dehydrogenase)

The same reaction in each source database:
- MetaCyc RXN-12741: 3-oxo-23,24-bisnorchol-4-en-22-oyl-CoA + an oxidized electron carrier => 3-oxo-23,24-bisnorchol-1,4-dien-22-yl-CoA + a reduced two electron carrier
- ModelSEED rxn23144 (3-oxo-23,24-bisnorchol-4-en-22-CoA 1-dehydrogenase; RXN-12741.c): Acceptor + 3-one-23,24-bisnorchol-4-en-22-yl-CoA = 1,4-BNC-CoA + Donor-H2
